A1CF (Homo sapiens): relations recorded in Comparative Toxicogenomics Database
This database curates links between chemicals and genes. Its gene-to-gene pairs are inferred by rule, often only because both genes are linked to the same chemical, so the cited papers may not show a direct effect.

A1CF changes the state of CASP1 [PMID 18403674, 18604214, 23263486]; CCL2 [PMID 19158351, 23263486]; IL1B [PMID 18403674, 18604214, 21051542, 23263486, 36850003]; IL1RN [PMID 23263486, 36850003]; IL6 [PMID 23263486, 36850003]; PARP1 [PMID 23263486, 31152818]; PYCARD [PMID 23263486, 29960001]; TGFB1 [PMID 23263486, 27542954].
A1CF controls production of 7,9-dihydro-1H-purine-2,6,8(3H)-trione [PMID 23263486].
A1CF has its state changed by ABCC1 [PMID 12018890, 23052202, 26598702]; AQP9 [PMID 15336539, 16968895, 19100828, 23563754, 25953102, 26598702]; CSF3 [PMID 22940758, 26598702]; SLC2A1 [PMID 17064664, 26598702].
A1CF is affected by (+)-catechin [PMID 24763279]; 4,4'-sulfonyldiphenol [PMID 30616060]; Arsenic Trioxide [PMID 26598702]; aflatoxin B1 [PMID 20106945, 27153756, 33354967]; benzo[a]pyrene [PMID 27901495, 32234424]; butanal [PMID 26079696]; cisplatin [PMID 27392435]; copper(II) sulfate [PMID 19549813]; cyclosporin A [PMID 20106945, 25562108]; paracetamol [PMID 29067470]; quercetin [PMID 21632981]; silicon dioxide [PMID 23806026, 25895662]; sodium arsenite [PMID 29301061, 29361514]; urethane [PMID 28818685]; valproic acid [PMID 25979313, 29154799].